Source: MetaCyc pathway diagram

Processes:
1. toluene + O2 + NADH + H+ => 4-methylphenol + NAD+ + H2O
   catalysed by: toluene-4-monooxygenase (TmoB, TmoD, TmoE, TmoC, TmoF, TmoA); toluene 4-monooxygenase (TbuU, TbuV, toluene 3-monooxygenase hydroxylase α subunit, TbuC, toluene 3-monooxygenase hydroxylase β subunit, TbuB)
2. 4-methylphenol + H2O + 2 an oxidized azurin => 2 H+ + 2 a reduced azurin + 4-hydroxybenzyl alcohol
   catalysed by: 4-hydroxybenzyl alcohol dehydrogenase [multifunctional]; 4-methylphenol methylhydroxylase (PchF, PchC)
3. 4-hydroxybenzyl alcohol + 2 an oxidized azurin => 2 H+ + 4-hydroxybenzaldehyde + 2 a reduced azurin
   catalysed by: 4-hydroxybenzyl alcohol dehydrogenase [multifunctional]; 4-methylphenol methylhydroxylase (PchF, PchC)
4. H2O + NADP+ + 4-hydroxybenzaldehyde => 2 H+ + 4-hydroxybenzoate + NADPH
   catalysed by: NADP+-benzaldehyde dehydrogenase (needs or is activated by Rb+, ammonium, K+) (inhibited by N-ethylmaleimide, p-hydroxymercuribenzoate); MdlD; PchA
5. 4-hydroxybenzoate + H+ + O2 + NADPH => protocatechuate + NADP+ + H2O
   catalysed by: 4-hydroxybenzoate 3-monooxygenase; PobA (needs or is activated by FAD) (inhibited by p-hydroxymercuribenzoate, protocatechuate, 4-fluorobenzoate, iodoacetate, salicylate, 4-aminobenzoate, 3-hydroxybenzoate, benzoate); PobA; 4-hydroxybenzoate hydroxylase; PobA (needs or is activated by FAD) (inhibited by 4-hydroxybenzaldehyde, 4-aminobenzoate, iodide, 4-coumarate, chloride)
6. O2 + protocatechuate => 2 H+ + 3-carboxy-cis,cis-muconate
   catalysed by: protocatechuate 3,4-dioxygenase type II (protocatechuate 3,4-dioxygenase type II β subunit, protocatechuate 3,4-dioxygenase type II α subunit); P3,4O (PcaH, PcaG) (needs or is activated by Fe3+) (inhibited by acetate, fluoride, iodide, chloride)
7. H2O + NAD+ + HMS => 2 H+ + (2Z,4E)-2-hydroxyhexa-2,4-dienedioate + NADH
   catalysed by: XylG; 2-hydroxymuconate 6-semialdehyde dehydrogenase (inhibited by N-ethylmaleimide, p-chloromercuribenzoate, Hg2+, Zn2+, Cu2+, iodoacetate); PraB
8. 2 a reduced ferredoxin [iron-sulfur] cluster + toluene + O2 + 2 H+ => 2 an oxidized ferredoxin [iron-sulfur] cluster + benzyl alcohol + H2O
   catalysed by: NtnM; XylM [membrane]
9. NAD+ + benzyl alcohol => H+ + NADH + benzaldehyde
   catalysed by: XylB (needs or is activated by Zn2+) (inhibited by NADH, N-ethylmaleimide)
10. benzaldehyde + NAD+ + H2O => 2 H+ + NADH + benzoate
   catalysed by: NtnC; benzaldehyde dehydrogenase (inhibited by benzaldehyde [mitochondrion]); XylC; benzaldehyde dehydrogenase / benzaldehyde oxidase (inhibited by Cu2+); 4-hydroxybenzaldehyde dehydrogenase
11. benzoate + H+ + NADH + O2 => 3,5-cyclohexadiene-1,2-diol-1-carboxylate + NAD+
   catalysed by: benzoate 1,2-dioxygenase (BenB, BenC, BenA); benzoate 1,2-dioxygenase (XylX, XylZ, XylY)
12. NAD+ + 3,5-cyclohexadiene-1,2-diol-1-carboxylate => NADH + CO2 + catechol
   catalysed by: BenD; XylL
13. O2 + catechol => HMS + H+
   catalysed by: catechol 2,3-dioxygenase; XylE; pyrogallol dioxygenase / catechol dioxygenase
14. HMS + H2O => (2Z)-2-hydroxypenta-2,4-dienoate + H+ + formate
   catalysed by: XylF
15. O2 + NADH + toluene + H+ => NAD+ + (1S,2R)-3-methylcyclohexa-3,5-diene-1,2-diol
   catalysed by: toluene 1,2-dioxygenase (TodB, TodA, toluene dioxygenase iron-sulfur protein β subunit, toluene dioxygenase iron-sulfur protein α subunit) (needs or is activated by FAD) (inhibited by p-chloromercuribenzoate)
16. NAD+ + (1S,2R)-3-methylcyclohexa-3,5-diene-1,2-diol => 3-methylcatechol + H+ + NADH
   catalysed by: TodD
17. NADH + O2 + toluene + H+ => 2-methylphenol + H2O + NAD+
   catalysed by: toluene 2-monooxygenase (toluene ortho-monooxygenase hydroxylase TomA4 subunit, toluene ortho-monooxygenase hydroxylase TomA3 subunit, toluene ortho-monooxygenase TomA5 subunit, toluene ortho-monooxygenase hydroxylase TomA1 subunit, toluene ortho-monooxygenase TomA2 subunit)
18. H+ + NADH + O2 + 2-methylphenol => 3-methylcatechol + H2O + NAD+
   catalysed by: toluene 2-monooxygenase (toluene ortho-monooxygenase hydroxylase TomA4 subunit, toluene ortho-monooxygenase hydroxylase TomA3 subunit, toluene ortho-monooxygenase TomA5 subunit, toluene ortho-monooxygenase hydroxylase TomA1 subunit, toluene ortho-monooxygenase TomA2 subunit)
19. 3-methylcatechol + O2 => (2Z,4E)-2-hydroxy-5-methyl-6-oxohexa-2,4-dienoate + H+
   catalysed by: TbuE; 3-methylcatechol 2,3-dioxygenase; TodE; TomB
20. O2 + 4-methylphenol + H+ + NADH => 4-methylcatechol + H2O + NAD+
   catalysed by: toluene 4-monooxygenase (TbuU, TbuV, toluene 3-monooxygenase hydroxylase α subunit, TbuC, toluene 3-monooxygenase hydroxylase β subunit, TbuB)
21. O2 + 4-methylcatechol => (2Z,4E)-2-hydroxy-5-methyl-6-oxohexa-2,4-dienoate + H+
   catalysed by: TbuE
22. H2O + (2Z,4E)-2-hydroxy-5-methyl-6-oxohexa-2,4-dienoate => H+ + acetate + (2Z)-2-hydroxypenta-2,4-dienoate
   catalysed by: 2-hydroxy-6-oxohepta-2,4-dienoate hydrolase; TodF; 2-hydroxymuconate semialdehyde hydrolase
23. (2Z,4E)-2-hydroxyhexa-2,4-dienedioate <=> (3E)-2-oxohex-3-enedioate
   catalysed by: PraC; XylH; CnbG; 4-oxalocrotonate tautomerase (inhibited by tiron, K+, 2-oxopent-4-enoate, 2-oxovalerate, p-chloromercuribenzoate, Zn2+, Mg2+, iodoacetate, Mn2+, Ca2+, oxaloacetate)
24. (3E)-2-oxohex-3-enedioate + H+ => CO2 + (2Z)-2-hydroxypenta-2,4-dienoate
   catalysed by: 2-oxo-3-hexenedioate decarboxylase (needs or is activated by Mg2+) (inhibited by N-ethylmaleimide, p-chloromercuribenzoate, Mn2+, iodoacetate, Co2+, ferricyanide, tiron, Fe2+); CnbF; AmnE (needs or is activated by Mg2+, Mn2+) (inhibited by Ag+, Fe3+, Fe2+, Cu2+); XylI; NbaG; PraD
25. H2O + (2Z)-2-hydroxypenta-2,4-dienoate => (S)-4-hydroxy-2-oxopentanoate
   catalysed by: TodG; CnbE; XylJ; MhpD (needs or is activated by Mn2+) (inhibited by oxalate); 2-oxopent-4-enoate hydratase; AhdF (needs or is activated by Mg2+) (inhibited by Hg2+)
26. (S)-4-hydroxy-2-oxopentanoate <=> acetaldehyde + pyruvate
   catalysed by: 4-hydroxy-2-oxovalerate aldolase; DmpG (needs or is activated by Mn2+) (inhibited by NADH, Zn2+); MhpE; CmtG; TodH; XylK
27. acetaldehyde + coenzyme A + NAD+ <=> H+ + NADH + acetyl-CoA
   catalysed by: AdhE; DmpF; EutE; aldehyde dehydrogenase; MhpF; acetaldehyde dehydrogenase; CmtH; 133318 [chloroplast]; AdhE (needs or is activated by NAD+, a thiol, Fe2+, 3-pyridinecarboxaldehyde adenine dinucleotide) (inhibited by AMP, guaiacol, ADP-D-ribose, benzaldehyde); TodI
28. acetyl-CoA + succinyl-CoA => coenzyme A + 3-oxoadipyl-CoA
   catalysed by: PcaF (inhibited by Zn2+, hydrogen cyanide, 5-chloro-4-oxopentanoate, Cu2+, 2-hydroxy-3-oxoadipate, 2-chloro-3-oxoadipate); PaaJ; PcaF
29. 3-carboxy-cis,cis-muconate + H+ => (2-carboxy-2,5-dihydro-5-oxofuran-2-yl)-acetate
   catalysed by: PcaB (inhibited by Ni2+, Co2+, potassium chloride, Cu2+); 3-carboxymuconate lactonizing enzyme type 2
30. (2-carboxy-2,5-dihydro-5-oxofuran-2-yl)-acetate + H+ => CO2 + (4,5-dihydro-5-oxofuran-2-yl)-acetate
   catalysed by: PcaC
31. (4,5-dihydro-5-oxofuran-2-yl)-acetate + H2O => H+ + 3-oxoadipate
   catalysed by: PcaD
32. 3-oxoadipate + succinyl-CoA => 3-oxoadipyl-CoA + succinate
   catalysed by: β-ketoadipate:succinyl CoA transferase (PcaJ, PcaI)

This is the pathway superpathway of aerobic toluene degradation

Identifier: PWY-5183
